EC 3.1.1.72: acetylxylan esterase (BRENDA) (part 1 of 6)
Reaction: acetylxylan + 3 H2O = 3 acetic acid + xylan
Class: Hydrolases > Acting on ester bonds > Carboxylic-ester hydrolases
Synonyms: More, Esterase, acetyl, Acetyte esterase, Acetic ester hydrolase, Acetyl esterase, Acetylglucomannan esterase, Acetylnaphthylesterase, C-esterase, Chloroacetate esterase, Chloroesterase, Citrus acetylesterase, Esterase, C-, Heroin esterase, N-Acetylphosphinothricin deacetylase, Naphthal AS-D chloroacetate deacetylase, xylanase, CE1, CE2, AE, acetyl xylan esterase, AxeA, AcXE, acetyl xylan esterase II, acetyl xylan esterase I, AXE I, AXE, AXE II, BnaA, XynA, AXEII, acetyl (xylan) esterase, Axe6A, acetyl xylan esterase, putative, acetylxylan esterase A, SlCE4, Axe6B, AoAXE, Xyn10B, CtAxe, Vvaxe1, acetyl xylan esterase A, Axe1, acetylxylan esterase, bifunctional acetylxylan esterase/xylanase, XynS20E, Axe2, Axe3, AXE/CAH, acetyl xylan esterase/cephalosporin acetyl hydrolase, CE6 AcXE, acetyl xylan esterase 2, PcAxe2, alkaline acetyl xylan esterase, Est2A, acetyl xylan esterase 1, CA esterase, acetyl xylo-oligosaccharide esterase, CE1 AcXE, CE4 AcXE, CE5 AcXE, NaM1, An12 g05010, CE5, CE6, CE3, CE4, DFP58_4623, Abf62A-Axe6A, Acel_0180

Sundberg, M.; Poutanen, K. Purification and properties of two acetylxylan esterases of Trichoderma reesei (1991), Biotechnol. Appl. Biochem., 13, 1-11.
Organisms: Trichoderma reesei
Substrates and products: 4-nitrophenyl acetate + H2O -> 4-nitrophenol + acetate; alpha-naphthyl acetate -> acetate + 2-naphthol; glucose pentaacetate -> acetate + ?; xylose tetraacetate -> acetate + ?
Post-translational modification: glycoprotein (isoenzyme AXE I and AXE II contain 12-15% carbohydrate, 60% of the carbohydrate is mannose. At least a part of the carbohydrate is N-linked. The enzymes probably also contain O-linked carbohydrates which are not released by endoglycosidase H treatment)
Molecular weight: 20000 Da (gel filtration)
pH optimum: 5-6
Temperature optimum: 60-65 °C
pH stability: 3-7 (45°C, 24 h, stable); 5 (stable up to 60°C)
Thermal stability: 45 °C (pH 3-7, 24 h, stable); 60 °C (pH 5, stable up to 60°C)
Purification: 2 isoenzymes: AXE I and AXE II

Margolles-Clark, E.; Tenkanen, M.; Söderlund, H.; Penttilä, M. Acetyl xylan esterase from Trichoderma reesei contains an active-site serine residue and a cellulose-binding domain (1996), Eur. J. Biochem., 237, 553-560.
Organisms: Trichoderma reesei
Inhibitors (-): phenylmethylsulfonyl fluoride
Subunits: monomer (1 * 27500, calculation from nucleotide sequence)
Molecular weight: 27500 Da (1 * 27500, calculation from nucleotide sequence)
Cloning: expression in Escherichia coli

Poutanen, K.; Sundberg, M.; Korte, H.; Puls, J. Deacetylation of xylans by acetyl esterases of Trichoderma reesei (1990), Appl. Microbiol. Biotechnol., 33, 506-510.
Organisms: Trichoderma reesei
Substrates and products: acetyl-xylobiose -> acetate + ? (very low activity); the enzyme prefers polymeric substrates
pH optimum: 5-6
Thermal stability: 45 °C (pH 3-7, 24 h, stable); 55 °C (24 h, stable); 65 °C (24 h, 50% loss of activity)

Egana, L.; Gutierrez, R.; Caputo, V.; Peirano, A.; Steiner, J.; Eyzaguirre, J. Purification and characterization of two acetyl xylan esterases from Penicillium purpurogenum (1996), Biotechnol. Appl. Biochem., 24, 33-39.
Organisms: Talaromyces purpureogenus
Substrates and products: acetylxylan -> acetate + ?
Specific activity: 118.1 µmol/min/mg (isoenzyme AXE I); 139.8 µmol/min/mg (isoenzyme AXE II)
Localisation: extracellular
Subunits: x * 23000, isoenzyme AXE II, SDS-PAGE
Molecular weight: 23000 Da (x * 23000, isoenzyme AXE II, SDS-PAGE)
pH optimum: 5.3 (isoenzyme AXE I); 5.5-6 (isoenzyme AXE II)
Temperature optimum: 50 °C (isoenzyme AXE I); 55-60 °C (isoenzyme AXE II)
pH stability: 4 (4°C, 24 h, isoenzyme II, stable); 4-8 (4°C, 24 h, isoenzyme I, stable)
Thermal stability: 42 °C (1 h, isoenzyme AXE I: 80% loss of activity); 65 °C (1 h, isoenzyme AXE II: 80% loss of activity)
Purification: 2 isoenzymes: AXE I and AXE II

Luthi, E.; Jasmat, N.B.; Bergquist, P.L. Overproduction of an acetylxylan esterase from extreme thermophile "Caldocellum saccharolyticum" in Escherichia coli (1990), Appl. Microbiol. Biotechnol., 34, 214-219.
Organisms: Caldicellulosiruptor saccharolyticus
Localisation: cytoplasm
pH optimum: 6
Temperature optimum: 70-75 °C
Thermal stability: 70 °C (half-life: 64 h); 80 °C (half-life: 30 h)
Cloning: overexpression in Escherichia coli

Kormelink, F.J.M.; Lefebvre, B.; Strozyk, F.; Voragen, A.G.J. Purification and characterization of an acetyl xylan esterase from Aspergillus niger (1993), J. Biotechnol., 27, 267-282.
Organisms: Aspergillus niger
Substrates and products: acetylxylan -> acetate + ? (steamed birchwood xylan); no activity with acetylated apple pectin or acetylated sugar beet pectin
Inhibitors (-): NiCl2 (1 mM, 8% inhibition); Pb(NO3)2 (1 mM)
Specific activity: 31 µmol/min/mg
Source tissue: culture filtrate
Subunits: x * 30480, SDS-PAGE
Molecular weight: 30480 Da (x * 30480, SDS-PAGE)
pH optimum: 5.5-6
Temperature optimum: 50 °C
pH stability: 3-8 (24 h, stable)
Thermal stability: 45 °C (8 h, stable); 50 °C (6 h, 50% loss of activity); 55 °C (1 h, 50% loss of activity)

Degrassi, G.; Okeke, B.C.; Bruschi, C.V.; Venturi, V. Purification and characterization of an acetyl xylan esterase from Bacillus pumilus (1998), Appl. Environ. Microbiol., 64, 789-792.
Organisms: Bacillus pumilus, Bacillus pumilus PS214
Natural substrates and products: induced by corncob powder and xylan [Bacillus pumilus, Bacillus pumilus PS214]
Substrates and products: 1-naphthyl acetate + H2O -> naphthol + acetate [Bacillus pumilus, Bacillus pumilus PS214]; 4-methylumbelliferyl acetate -> acetate + 4-methylumbelliferol [Bacillus pumilus, Bacillus pumilus PS214]; 4-nitrophenyl acetate + H2O -> 4-nitrophenol + acetate [Bacillus pumilus, Bacillus pumilus PS214]; acetylxylan -> acetate + ? [Bacillus pumilus, Bacillus pumilus PS214]
Inhibitors (-): Ag+ [Bacillus pumilus]; Ca2+ [Bacillus pumilus]; Co2+ [Bacillus pumilus]; Cu2+ [Bacillus pumilus]; Fe2+ [Bacillus pumilus]; Mn2+ [Bacillus pumilus]; Zn2+ [Bacillus pumilus]
KM: 1.54 mM for 1-naphthyl acetate [Bacillus pumilus]
Specific activity: 118.8 µmol/min/mg [Bacillus pumilus]
Localisation: extracellular [Bacillus pumilus]
Subunits: pentamer (5 * or 4 * 40000, SDS-PAGE) [Bacillus pumilus]; tetramer (4 * or 5 * 40000, SDS-PAGE) [Bacillus pumilus]
Molecular weight: 40000 Da (4 * or 5 * 40000, SDS-PAGE) [Bacillus pumilus]; 40000 Da (5 * or 4 * 40000, SDS-PAGE) [Bacillus pumilus]; 190000 Da (gel filtration) [Bacillus pumilus]
pH optimum: 8 [Bacillus pumilus]
Temperature optimum: 55 °C [Bacillus pumilus]
pH stability: 8-9.5 (stable) [Bacillus pumilus]
Thermal stability: 50 °C (stable) [Bacillus pumilus]; 60 °C (half-life: 1 h) [Bacillus pumilus]

Bachmann, S.L.; McCarthy, A.J. Purification and cooperative activity of enzymes constituting the xylan-degrading system of Thermomonospora fusca (1991), Appl. Environ. Microbiol., 57, 2121-2130.
Organisms: Thermobifida fusca
Natural substrates and products: enzyme is involved in xylan degradation
Substrates and products: 4-methylumbelliferyl acetate -> acetate + 4-methylumbelliferol
Specific activity: 0.06 µmol/min/mg
Subunits: dimer (2 * 40000, SDS-PAGE)
Molecular weight: 40000 Da (2 * 40000, SDS-PAGE); 80000 Da (native PAGE)

Shao, W.; Wiegel, J. Purification and characterization of two thermostable acetyl xylan esterases from Thermoanaerobacterium sp. strain JW/SL-YS485 (1995), Appl. Environ. Microbiol., 61, 729-733.
Organisms: Thermoanaerobacterium saccharolyticum, Thermoanaerobacterium saccharolyticum JW/SL-YS485
Substrates and products: 4-methylumbelliferyl acetate -> acetate + 4-methylumbelliferol [Thermoanaerobacterium saccharolyticum, Thermoanaerobacterium saccharolyticum JW/SL-YS485]; acetylxylan -> acetate + ? (larch xylan) [Thermoanaerobacterium saccharolyticum, Thermoanaerobacterium saccharolyticum JW/SL-YS485]
KM: 0.45 mM for 4-yethylumbelliferyl acetate (isoenzyme I) [Thermoanaerobacterium saccharolyticum]; 0.56 mM for 4-yethylumbelliferyl acetate (isoenzyme II) [Thermoanaerobacterium saccharolyticum]
kcat: 187 s-1 for 4-yethylumbelliferyl acetate (isoenzyme4 II) [Thermoanaerobacterium saccharolyticum]; 245 s-1 for 4-yethylumbelliferyl acetate (isoenzyme I) [Thermoanaerobacterium saccharolyticum]
Subunits: hexamer (6 * 32000, isoenzyme I, SDS-PAGE) [Thermoanaerobacterium saccharolyticum]; tetramer (4 * 26000, isoenzyme II, SDS-PAGE) [Thermoanaerobacterium saccharolyticum]
Molecular weight: 26000 Da (4 * 26000, isoenzyme II, SDS-PAGE) [Thermoanaerobacterium saccharolyticum]; 32000 Da (6 * 32000, isoenzyme I, SDS-PAGE) [Thermoanaerobacterium saccharolyticum]; 106000 Da (isoenzyme II, gel filtration) [Thermoanaerobacterium saccharolyticum]; 110000 Da (isoenzyme II, native gradient PAGE) [Thermoanaerobacterium saccharolyticum]; 170000 Da (isoenzyme I, native gradient PAGE) [Thermoanaerobacterium saccharolyticum]; 195000 Da (isoenzyme I, gel filtration) [Thermoanaerobacterium saccharolyticum]
pH optimum: 7 (isoenzyme I) [Thermoanaerobacterium saccharolyticum]; 7.5 (isoenzyme II) [Thermoanaerobacterium saccharolyticum]
Temperature optimum: 80 °C (isoenzyme I) [Thermoanaerobacterium saccharolyticum]; 84 °C (isoenzyme II) [Thermoanaerobacterium saccharolyticum]
pH stability: 6-8 (70°C, isoenzyme II, stable) [Thermoanaerobacterium saccharolyticum]; 7 (70°C, isoenzyme I, stable) [Thermoanaerobacterium saccharolyticum]
Thermal stability: 70 °C (isoenzyme I is stable around pH 7.0, isoenzyme II is stable from pH 6 to pH 8) [Thermoanaerobacterium saccharolyticum]; 75 °C (half-life of isoenzyme I: 1 h) [Thermoanaerobacterium saccharolyticum]; 100 °C (slightly above 100°C, half-life of isoenzyme II: 1 h) [Thermoanaerobacterium saccharolyticum]
Purification: isoenzyme I and II [Thermoanaerobacterium saccharolyticum]

McDermid, K.P.; Forsberg, C.W.; MacKenzie, C.R. Purification and properties of an acetylxylan esterase from Fibrobacter succinogenes S85 (1990), Appl. Environ. Microbiol., 56, 3805-3810.
Organisms: Fibrobacter succinogenes, Fibrobacter succinogenes S85
Natural substrates and products: the enzyme may play a role in enhancing hemicellulose degradation [Fibrobacter succinogenes, Fibrobacter succinogenes S85]
Substrates and products: acetylxylan -> acetate + ? (birchwood acetylxylan) [Fibrobacter succinogenes, Fibrobacter succinogenes S85]; alpha-naphthyl acetate -> acetate + 2-naphthol [Fibrobacter succinogenes, Fibrobacter succinogenes S85]; not active with carboxymethylcellulose, larchwood xylan, ferrulic acid-arabinose-xylose polymer, p-nitrophenyl-alpha-L-arabinofuranoside, longer-chain fatty acid esters [Fibrobacter succinogenes, Fibrobacter succinogenes S85]
KM: 2.66 mM for Alpha-naphthyl acetate [Fibrobacter succinogenes]
Specific activity: 2933 µmol/min/mg [Fibrobacter succinogenes]
Localisation: extracellular [Fibrobacter succinogenes]
Source tissue: culture medium [Fibrobacter succinogenes]
Subunits: x * 55000, SDS-PAGE [Fibrobacter succinogenes]
Molecular weight: 55000 Da (x * 55000, SDS-PAGE) [Fibrobacter succinogenes]
pH optimum: 7 [Fibrobacter succinogenes]
pH range: 6-8.5 (pH 6.0: about 70% of maximal activity, pH 8.5: about 60% of maximal activity) [Fibrobacter succinogenes]
Temperature optimum: 47 °C [Fibrobacter succinogenes]
Temperature range: 20-50 °C (20°C: about 60% of maximal activity, 50°C: about 90% of maximal activity) [Fibrobacter succinogenes]

Lee, H.; To, R.J.B.; Latta, R.K.; Biely, P.; Schneider, H. Some properties of extracellular acetylxylan esterase produced by the yeast Rhodotorula mucilaginosa (1987), Appl. Environ. Microbiol., 53, 2831-2834.
Organisms: Rhodotorula mucilaginosa
Natural substrates and products: induced with triacetin
Substrates and products: 4-nitrophenyl acetate + H2O -> 4-nitrophenol + acetate; acetylxylan -> acetate + ?; amyl acetate -> acetate + amyl alcohol; butyl acetate -> acetate + butanol; cellulose acetate -> acetate + ?; glucose pentaacetate -> acetate + ? (glucose-beta-D-pentaacetate)
Source tissue: culture medium
pH optimum: 8-10
pH range: 5.5-9.2 (active from pH 5.5 to pH 9.2)

Gutierrez, R.; Cederlund, E.; Hjelmqvist, L.; Peirano, A.; Herrera, F.; Ghosh, D.; Duax, W.; Jörnvall, H.; Eyzaguirre, J. Acetyl xylan esterase II from Penicillium purpurogenum is similar to an esterase from Trichoderma reesei but lacks a cellulose binding domain (1998), FEBS Lett., 423, 35-38.
Organisms: Talaromyces purpureogenus, Trichoderma reesei
Protein: axe-2 (O59893) (acetyl xylan esterase II) [Talaromyces purpureogenus]
Substrates and products: acetylxylan -> acetate + ? [Trichoderma reesei, Talaromyces purpureogenus]
Cloning: acetylxylan esterase II, 67% residue identity with the acetylxylan esterase I from Trichoderma reesei [Talaromyces purpureogenus]

Biely, P.; Cote, G.L.; Kremnicky, L.; Greene, R.V.; Tenkanen, M. Action of acetylxylan esterase from Trichoderma reesei on acetylated methyl glycosides (1997), FEBS Lett., 420, 121-124.
Organisms: Trichoderma reesei
Substrates and products: methyl 2,3,4-tri-O-acetyl-beta-D-xylopyranoside -> acetate + methyl 4-O-acetyl-beta-D-xylopyranoside; methyl 2,3-di-O-acetyl beta-D-xylopyranoside -> acetate + methyl 2-O-acetyl-beta-D-xylopyranoside + methyl 3-O-acetyl-beta-D-xylopyranoside (product: acetate + methyl 4-O-acetyl-beta-D-xylopyranoside + methyl 2-O-acetyl-beta-D-xylopyranoside); methyl 2,4-di-O-acetyl beta-D-xylopyranoside -> acetate + methyl 4-O-acetyl-beta-D-xylopyranoside; methyl 3,4-di-O-acetyl beta-D-xylopyranoside -> acetate + methyl 4-O-acetyl-beta-D-xylopyranoside

Biely, P.; Cote, G.L.; Kremnicky, L.; Greene, R.V.; Dupont, C.; Kluepfel, D. Substrate specificity and mode of action of acetylxylan esterase from Streptomyces lividans (1996), FEBS Lett., 396, 257-260.
Organisms: Streptomyces lividans
Substrates and products: methyl 2,3,4-tri-O-acetyl-beta-D-xylopyranoside -> acetate + methyl 4-O-acetyl-beta-D-xylopyranoside; methyl 2,3-di-O-acetyl beta-D-xylopyranoside -> acetate + methyl 2-O-acetyl-beta-D-xylopyranoside + methyl 3-O-acetyl-beta-D-xylopyranoside; methyl 2,4-di-O-acetyl beta-D-xylopyranoside -> acetate + methyl 4-O-acetyl-beta-D-xylopyranoside; methyl 3,4-di-O-acetyl beta-D-xylopyranoside -> acetate + methyl 4-O-acetyl-beta-D-xylopyranoside

Hakulinen, N.; Tenkanen, M.; Rouvinen, J. Crystallization and preliminary X-ray diffraction studies of the catalytic core of acetyl xylan esterase from Trichoderma reesei (1998), Acta Crystallogr. Sect. D, 54, 430-432.
Organisms: Trichoderma reesei
Natural substrates and products: the enzyme may play a role in enhancing hemicellulose degradation

Lorenz, W.W.; Wiegel, J. Isolation, analysis, and expression of two genes from Thermoanaerobacterium sp. strain JW/SL YS485: a beta-xylosidase and a novel acetyl xylan esterase with cephalosporin C deacetylase activity (1997), J. Bacteriol., 179, 5436-5441.
Organisms: Thermoanaerobacterium saccharolyticum
Substrates and products: 4-methylumbelliferyl acetate -> acetate + 4-methylumbelliferol; 7-aminocephalosporanic acid -> acetate + ?; cephalosporin C -> acetate + ?; triacetin -> acetate + ?; xylose tetraacetate -> acetate + ?

Biely, P.; MacKenzie, C.R.; Schneider, H. Acetylxylan esterase of Schizophyllum commune (1988), Methods Enzymol., 160, 700-707.
Organisms: Schizophyllum commune
Substrates and products: 4-methylumbelliferyl acetate -> acetate + 4-methylumbelliferol; 4-nitrophenyl acetate + H2O -> 4-nitrophenol + acetate; penta-O-acetyl-D-glucose -> acetate + ?; tri-O-acetylglycerol -> acetate + ?

Biely, P.; Cote, G.L.; Kremnicky, L.; Weisleder, D.; Greene, R.V. Substrate specificity of acetylxylan esterase from Schizophyllum commune: mode of action on acetylated carbohydrates (1996), Biochim. Biophys. Acta, 1298, 209-222.
Organisms: Schizophyllum commune
Substrates and products: 4-nitrophenyl acetate + H2O -> 4-nitrophenol + acetate; methyl 2,3,4-tri-O-acetyl-beta-D-xylopyranoside -> acetate + methyl 4-O-acetyl-beta-D-xylopyranoside (product: methyl 2,4-di-O-acetyl beta-D-xylopyranoside + methyl 2,3-di-O-acetyl beta-D-xylopyranoside + methyl 3,4-di-O-acetyl beta-D-xylopyranoside in the ratio 1.0:3.0:0.15); methyl 2,3-di-O-acetyl beta-D-xylopyranoside -> acetate + methyl 2-O-acetyl-beta-D-xylopyranoside + methyl 3-O-acetyl-beta-D-xylopyranoside; methyl 2,4-di-O-acetyl beta-D-xylopyranoside -> acetate + methyl 4-O-acetyl-beta-D-xylopyranoside (product: acetate + methyl 1-O-acetyl-beta-D-xylopyranoside + methyl 4-O-acetyl-beta-D-xylopyranoside); methyl 3,4-di-O-acetyl beta-D-xylopyranoside -> acetate + methyl 4-O-acetyl-beta-D-xylopyranoside (product: Acetate + methyl 3-O-acetyl-beta-D-xylopyranoside + methyl 4-O-acetyl-beta-D-xylopyranoside)
Specific activity: 227 µmol/min/mg

Halgasova, N.; Kutejova, E.; Timko, J. Purification and some characteristics of the acetylxylan esterase from Schizophyllum commune (1994), Biochem. J., 298, 751-755.
Organisms: Schizophyllum commune
Inhibitors (-): Ca2+ (10 mM, 70% inhibition); Co2+ (1 mM, 86% inhibition); Cu2+ (0.1 mM, 17% inhibition); Fe2+ (1 mM, 96% inhibition); Mn2+ (1 mM, 85% inhibition); Zn2+ (1 mM, 88% inhibition)
Post-translational modification: no glycoprotein
Subunits: monomer (1 * 31000, SDS-PAGE, the difference to the value determined by gel filtration can be explained as the result of retarded migration of the enzyme in gel chromatography as a result of some interaction with the gel matrix)
Molecular weight: 18000 Da (gel filtration, the difference to the value determined by SDS-PAGE can be explained as the result of retarded migration of the enzyme in gel chromatography as a result of some interaction with the gel matrix); 31000 Da (1 * 31000, SDS-PAGE, the difference to the value determined by gel filtration can be explained as the result of retarded migration of the enzyme in gel chromatography as a result of some interaction with the gel matrix)
pH optimum: 7.7
pH range: 6.2-8.5 (pH 6.2: about 30% of maximal activity, pH 8.5: about 65% of maximal activity)
Temperature optimum: 30-45 °C
Temperature range: 20-50 °C (20°C: about 85% of maximal activity, 50°C: about 80% of maximal activity)
pH stability: 6.2-8.5 (stable for at least 7 h)
Thermal stability: 60 °C (30 min, nearly complete loss of activity)

Christov, L.P.; Prior, B.A. Esterases of xylan-degrading microorganisms: production, properties, and significance (1993), Enzyme Microb. Technol., 15, 460-475.
Organisms: Aspergillus awamori, Aspergillus awamori VTT-D-75028, Fusarium oxysporum, Fusarium oxysporum VTT-D-80134, no activity in Butyrivibrio fibrisolvens, no activity in Butyrivibrio fibrisolvens NCFB 2249, no activity in Fibrobacter succinogenes, no activity in Fibrobacter succinogenes S85, no activity in Neocallimastix sp., no activity in Neocallimastix sp. MC-2, no activity in Orpinomyces sp., no activity in Orpinomyces sp. PC-3, Schizophyllum commune, Streptomyces flavogriseus, Streptomyces flavogriseus 45-CD, Aspergillus japonicus, Aspergillus nidulans, Aspergillus niger, Bacillus subtilis, Rhodotorula mucilaginosa, Rhodotorula mucilaginosa NRC 211003, Thermobifida fusca, Thermobifida fusca BS 21, Streptomyces olivochromogenes, Streptomyces sp., Trichoderma reesei
Protein: strain ATCC 20236 [Aspergillus japonicus]; strain ATCC 24919 [Aspergillus nidulans]; strain ATCC 10864, strain ATCC 401127 [Aspergillus niger]; low activity [Bacillus subtilis]; very low activity [Rhodotorula mucilaginosa, Rhodotorula mucilaginosa NRC 211003, Thermobifida fusca, Thermobifida fusca BS 21]; strain ATTC 21713, strain NRCC2258 [Streptomyces olivochromogenes]; strain C-248, strain C-254 [Streptomyces sp.]; strain RUT C-30, strain QM 9414 [Trichoderma reesei]

Blum, D.L.; Li, X.L.; Chen, H.; Ljungdahl, L.G. Characterization of an acetyl xylan esterase from the anaerobic fungus Orpinomyces sp. strain PC-2 (1999), Appl. Environ. Microbiol., 65, 3990-3995.
Organisms: Orpinomyces sp.
Protein: AxeA (O59869) (gene axeA)
Reaction and mechanism: acetylxylan + 3 H2O = 3 acetic acid + xylan (catalyses the hydrolysis of acetyl groups from polymeric xylan, acetylated xylose, acetylated glucose, alpha-naphthyl acetate, p-nitrophenyl acetate but not from triacetylglycerol. Does not act on acetylated mannan or pectin.)
Substrates and products: 4-nitrophenyl acetate + H2O -> 4-nitrophenol + acetate; acetylated xylan + H2O -> xylan + acetate (the enzyme acts synergistically with xylanase to degrade acetylated xylan); glucose pentaacetate + H2O -> glucose + acetate; tri-O-acetyl-D-galactal + H2O -> D-galactal + acetate; xylose tetraacetate + H2O -> xylose + acetate
KM: 0.9 mM for 4-nitrophenyl acetate (pH 6.7, 37°C)
Specific activity: 0.08 µmol/min/mg (purified recombinant enzyme, tri-O-acetyl-D-galactal); 0.2 µmol/min/mg (purified recombinant enzyme, xylose tetraacetate); 0.31 µmol/min/mg (purified recombinant enzyme, glucose pentaacetate); 0.49 µmol/min/mg (purified recombinant enzyme, 4-nitrophenyl acetate)
Subunits: x * 39000-40000, recombinant enzyme, SDS-PAGE
pH optimum: 9
Temperature optimum: 30 °C
Cloning: DNA and amino acid sequence determination and analysis, expression in Escherichia coli cytosol and periplasm as 2 active forms due to cleavage at 2 different sites within the signal peptide
Purification: 2 recombinant enzyme forms from Escherichia coli, over 30fold
Names used: acetyl xylan esterase; AxeA

Benini, S.; Degrassi, G.; Krastanova, I.; Lamba, D.; Venturi, V. Purification, crystallization and preliminary X-ray analysis of an acetylxylan esterase from Bacillus pumilus (2001), Acta Crystallogr. Sect. D, 57, 1906-1907.
Organisms: Bacillus pumilus
Reaction and mechanism: acetylxylan + 3 H2O = 3 acetic acid + xylan (catalyses the hydrolysis of acetyl groups from polymeric xylan, acetylated xylose, acetylated glucose, alpha-naphthyl acetate, p-nitrophenyl acetate but not from triacetylglycerol. Does not act on acetylated mannan or pectin, enzyme possesses a catalytic triad of Ser-His-Asp, catalytic mechanism)
Substrates and products: 4-nitrophenyl acetate + H2O -> 4-nitrophenol + acetate; acetylated xylan + H2O -> xylan + acetate; cephalosporin C + H2O -> deacetylcephalosporin C + acetate; D-glucose pentaacetate + H2O -> D-glucose + acetate; xylose tetraacetate + H2O -> xylose + acetate
Activators (+): corncob (in the medium, induces enzyme production); xylan (induction of enzyme production)
Subunits: hexamer (6 * 36012, amino acid calculation and crystal structure)
Molecular weight: 36012 Da (6 * 36012, amino acid calculation and crystal structure); 190000 Da (about, gel filtration)
Cloning: DNA and amino acid sequence determination and analysis, expression in Escherichia coli DH5alpha
Purification: recombinant from Escherichia coli DH5alpha, preparation still contains traces of Escherichia coli inorganic pyrophosphatase
Application: medicine (possible application of the enzyme in antibiotic production, e.g. in the deacetylation of cephalosporin C)
Names used: AXE

Kosugi, A.; Murashima, K.; Doi, R.H. Xylanase and acetyl xylan esterase activities of XynA, a key subunit of the Clostridium cellulovorans cellulosome for xylan degradation (2002), Appl. Environ. Microbiol., 68, 6399-6402.
Organisms: Clostridium cellulovorans
Protein: xynA (Q8GH59) (gene xynA, enzyme with a double specificity as xylanase and acetylxylan esterase)
Reaction and mechanism: acetylxylan + 3 H2O = 3 acetic acid + xylan (catalyses the hydrolysis of acetyl groups from polymeric xylan, acetylated xylose, acetylated glucose, alpha-naphthyl acetate, p-nitrophenyl acetate but not from triacetylglycerol. Does not act on acetylated mannan or pectin.)
Natural substrates and products: acetylated xylan + H2O -> xylan + acetate (enzyme is a key component of xylan and cell wall degradation)
Substrates and products: 4-nitrophenyl acetate + H2O -> 4-nitrophenol + acetate; acetylated xylan + H2O -> xylan + acetate (acetylated xylan is the best substrate, half maximal activity with birchwood xylan); cellulose acetate + H2O -> cellulose + acetate (very low activity); D-galactose pentaacetate + H2O -> D-galactose + acetate (low activity); N,N'-diacetylchitobiose + H2O -> chitobiose + acetate
Specific activity: 121.5 µmol/min/mg (purified recombinant enzyme, substrate acetylated xylan)
Localisation: cellulosome (enzyme is a key component of the cellulosome performing xylan and cell wall degradation)
Subunits: x * 57038, DNA sequence calculation
Molecular weight: 57038 Da (x * 57038, DNA sequence calculation)
pH optimum: 6 (assay at)
Temperature optimum: 37 °C (assay at)
Cloning: gene xynA, DNA and amino acid sequence determination and analysis, expression in Escherichia coli BL21(DE3) as C-terminally His-tagged and N-terminally S-protein tagged enzyme
Purification: recombinant tagged protein from Escherichia coli
Names used: acetyl xylan esterase; xylanase; XynA

Cybinski, D.H.; Layton, I.; Lowry, J.B.; Dalrymple, B.P. An acetylxylan esterase and a xylanase expressed from genes cloned from the ruminal fungus Neocallimastix patriciarum act synergistically to degrade acetylated xylans (1999), Appl. Microbiol. Biotechnol., 52, 221-225.
Organisms: Neocallimastix patriciarum
Reaction and mechanism: acetylxylan + 3 H2O = 3 acetic acid + xylan (catalyses the hydrolysis of acetyl groups from polymeric xylan, acetylated xylose, acetylated glucose, alpha-naphthyl acetate, p-nitrophenyl acetate but not from triacetylglycerol. Does not act on acetylated mannan or pectin.)
Substrates and products: acetylated xylan + H2O -> xylan + acetate (substrate prepared from birchwood, the recombinant enzyme acts synergistically with xylanase to degrade acetylated xylan)
pH optimum: 6 (assay at)
Temperature optimum: 39 °C (assay at)
Cloning: gene bnaA, DNA and amino acid sequence determination and analysis, expression in Escherichia coli as His-tagged protein
Purification: gene bnaA, recombinant His-tagged enzyme from Escherichia coli
Names used: BnaA

Biely, P.; Mastihubova, M.; Cote, G.L.; Greene, R.V. Mode of action of acetylxylan esterase from Streptomyces lividans: a study with deoxy and deoxy-fluoro analogues of acetylated methyl beta-D-xylopyranoside (2003), Biochim. Biophys. Acta, 1622, 82-88.
Organisms: Streptomyces lividans
Reaction and mechanism: acetylxylan + 3 H2O = 3 acetic acid + xylan (catalyses the hydrolysis of acetyl groups from polymeric xylan, acetylated xylose, acetylated glucose, alpha-naphthyl acetate, p-nitrophenyl acetate but not from triacetylglycerol. Does not act on acetylated mannan or pectin.)
Substrates and products: 2,3,4-tri-O-acetyl beta-D-xylopyranoside + H2O -> 4-O-acetyl beta-D-xylopyranoside + acetate (regioselective double deacetylation, trans arrangement of the free and acetylated OH-group at positions 2 or 3 are required for activity); 2,4-di-O-acetyl beta-D-xylopyranoside + H2O -> 4-O-acetyl beta-D-xylopyranoside + acetate (regioselective reaction, trans arrangement of the free and acetylated OH-group at positions 2 or 3 are required for activity); 2-deoxy-2-fluoro-3,4-di-O-acetyl beta-D-xylopyranoside + H2O -> 2-deoxy-2-fluoro-4-O-acetyl beta-D-xylopyranoside + acetate (regioselective reaction, trans arrangement of the free and acetylated OH-group at positions 2 or 3 are required for activity); 2-deoxy-3,4-di-O-acetyl beta-D-xylopyranoside + H2O -> 2-deoxy-4-O-acetyl beta-D-xylopyranoside + 2-deoxy-3-O-acetyl beta-D-xylopyranoside + acetate (regioselective reaction, trans arrangement of the free and acetylated OH-group at positions 2 or 3 are required for activity; product: acetylated xylopyranosides in ratio 2:1); 3,4-di-O-acetyl beta-D-xylopyranoside + H2O -> 4-O-acetyl beta-D-xylopyranoside + acetate (regioselective reaction, trans arrangement of the free and acetylated OH-group at positions 2 or 3 are required for activity); 3-deoxy-3-fluoro-2,4-di-O-acetyl beta-D-xylopyranoside + H2O -> 3-deoxy-3-fluoro-4-O-acetyl beta-D-xylopyranoside + acetate (regioselective reaction, trans arrangement of the free and acetylated OH-group at positions 2 or 3 are required for activity)
Inhibitors (-): methyl beta-D-xylopyranoside
Specific activity: 0.0000045 µmol/min/mg (purified enzyme, substrate 2,3,4-tri-O-acetyl beta-D-xylopyranoside); 0.000056 µmol/min/mg (purified enzyme, substrate 2-deoxy-3,4-di-O-acetyl beta-D-xylopyranoside); 0.000063 µmol/min/mg (purified enzyme, substrate 3-deoxy-2,4-di-O-acetyl beta-D-xylopyranoside); 0.00016 µmol/min/mg (purified enzyme, substrate 2-deoxy-2-fluoro-3,4-di-O-acetyl beta-D-xylopyranoside); 0.0016 µmol/min/mg (purified enzyme, substrate 3-deoxy-3-fluoro-2,4-di-O-acetyl beta-D-xylopyranoside); 0.034 µmol/min/mg (purified enzyme, substrate 3,4-di-O-acetyl beta-D-xylopyranoside); 0.175 µmol/min/mg (purified enzyme, substrate 2,4-di-O-acetyl beta-D-xylopyranoside)
Localisation: extracellular
pH optimum: 6 (assay at)
Temperature optimum: 40 °C (assay at)
Cloning: overexpression in Streptomyces lividans strain IAF43, secretion to the culture medium
Names used: AcXE

Biely, P.; Wong, K.K.; Suckling, I.D.; Spanikova, S. Transacetylations to carbohydrates catalyzed by acetylxylan esterase in the presence of organic solvent (2003), Biochim. Biophys. Acta, 1623, 62-71.
Organisms: Schizophyllum commune
Reaction and mechanism: acetylxylan + 3 H2O = 3 acetic acid + xylan (catalyses the hydrolysis of acetyl groups from polymeric xylan, acetylated xylose, acetylated glucose, alpha-naphthyl acetate, p-nitrophenyl acetate but not from triacetylglycerol. Does not act on acetylated mannan or pectin.)
Substrates and products: (glucose)4 + triacetin -> ? (transesterification in a microemulsion of n-hexane-vinyl acetate-sodium dioctylsulfosuccinate-water, water content of 0.4% v/v is absolutely required for activity); (mannose)2 + triacetin -> ? (transesterification in a microemulsion of n-hexane-vinyl acetate-sodium dioctylsulfosuccinate-water, water content of 0.4% v/v is absolutely required for activity); (mannose)5 + triacetin -> ? (transesterification in a microemulsion of n-hexane-vinyl acetate-sodium dioctylsulfosuccinate-water, water content of 0.4% v/v is absolutely required for activity); (mannose)6 + triacetin -> ? (transesterification in a microemulsion of n-hexane-vinyl acetate-sodium dioctylsulfosuccinate-water, water content of 0.4% v/v is absolutely required for activity); (xylose)2 + triacetin -> ? (transesterification in a microemulsion of n-hexane-vinyl acetate-sodium dioctylsulfosuccinate-water, water content of 0.4% v/v is absolutely required for activity); (xylose)5 + triacetin -> ? (transesterification in a microemulsion of n-hexane-vinyl acetate-sodium dioctylsulfosuccinate-water, water content of 0.4% v/v is absolutely required for activity); 4-nitrophenyl acetate + H2O -> 4-nitrophenol + acetate; methyl beta-cellobiose + triacetin -> ? (transesterification in a microemulsion of n-hexane-vinyl acetate-sodium dioctylsulfosuccinate-water, water content of 0.4% v/v is absolutely required for activity); methyl beta-cellobiose + vinyl acetate -> ? (transesterification in a microemulsion of n-hexane-vinyl acetate-sodium dioctylsulfosuccinate-water, water content of 0.4% v/v is absolutely required for activity); methyl beta-xylopyranoside + triacetin -> ? (transesterification in a microemulsion of n-hexane-vinyl acetate-sodium dioctylsulfosuccinate-water, water content of 0.4% v/v is absolutely required for activity); methyl beta-xylopyranoside + vinyl acetate -> ? (transesterification in a microemulsion of n-hexane-vinyl acetate-sodium dioctylsulfosuccinate-water, water content of 0.4% v/v is absolutely required for activity); formation of monoacetates 4-, 3-, and 2-O-acetyl-methyl-beta-xylosepyranoside in a ratio 1:0.9:0.6, also of diacetates 2,3-, 3,4-, and 2,4-di-O-acetyl-methyl-beta-xylosepyranoside in a ratio 1:0.47:0.28
Specific activity: 63 µmol/min/mg (purified enzyme)
pH optimum: 6 (assay at)
Temperature optimum: 22 °C (assay at, room temperature)
Storage: 0.1 M sodium phosphate, NaN3, several years
Organic solvents: enzyme has a half-life of 1 h in a microemulsion of n-hexane-vinyl acetate-sodium dioctylsulfosuccinate-water
Names used: AcXE